DCN
Organism: Homo sapiens
Protein name: Decorin

Ligands in cell-cell communication lists:
MET (Hepatocyte growth factor receptor): listed by Cellinker (via LIANA); most lists have ligand and receptor the other way round
TGFB1 (Transforming growth factor beta-1 proprotein): listed by Cellinker (via LIANA)